A KEGG ortholog group

Pathways:
- Phagosome (map04145)

Functional classification:
- KEGG Orthology (KO) > Brite Hierarchies > Protein families: genetic information processing > Membrane trafficking
- KEGG Orthology (KO) > Brite Hierarchies > Protein families: signaling and cellular processes > Lectins
- Membrane trafficking > Endocytosis > Phagocytosis > Opsonins
- Lectins > C-Type lectins > Group 2: Type II membrane receptors (Asialoglycprotien and DC receptors) > Scavenger receptor with a CTLD (SRCL)

This ortholog is collectin sub-family member 12.
KEGG ortholog K10062
Symbol: COLEC12

Genes in model organisms:
- Homo sapiens (human): COLEC12
- Mus musculus (house mouse): Colec12
- Rattus norvegicus (rat): Colec12
- Danio rerio (zebrafish): colec12

References:
- Holmskov UL. Collectins and collectin receptors in innate immunity. APMIS Suppl 100:1-59 (2000)
- Nakamura K et al. Molecular cloning and functional characterization of a human scavenger receptor with C-type lectin (SRCL), a novel member of a scavenger receptor family. Biochem Biophys Res Commun 280:1028-35 (2001) doi:10.1006/bbrc.2000.4210
